Curated chemical-gene interactions, Comparative Toxicogenomics Database
Organism: Mus musculus

The compound results in decreased expression of mRNA:
- Mmp13, Mmp14, Mmp2, Mmp9 (PMID 22326785)

The compound results in decreased expression of protein modified form:
- Mapk1, Mapk3 (PMID 22326785)

Interactions in context:
- the compound results in decreased expression of and results in decreased activity of MMP1 protein (PMID 22326785)
- the compound results in decreased expression of and results in decreased activity of MMP14 protein (PMID 22326785)
- the compound results in decreased expression of and results in decreased activity of MMP2 protein (PMID 22326785)
- the compound results in decreased expression of and results in decreased activity of MMP9 protein (PMID 22326785)

Compound: YM 529 (MeSH C087958)
